InterferonG receptor pathway: a new way to regulate CAR T cell-solid tumor cell adhesion
The interferon-γ receptor pathway: a new way to regulate CAR T cell-solid tumor cell adhesion. Lingjuan Hong, et al. Signal Transduct Target Ther. 2022;7:315. PMC9463134, F1

Schematics of the IFNγR signaling pathway was required for sufficient cell adhesion between CAR T and solid tumor cells. a A schematic of the functional IFNγR signaling pathway mediates sufficient cell adhesion by modulating CAR T cell-binding duration and avidity. High-frequency interaction between ICAM-1 and LFA-1 stabilizes the immunologic synapse, which induces effective cytotoxicity of CAR T cells against solid tumors. b A schematic of the dysfunctional IFNγR signaling pathway renders solid tumors more resistant to CAR T cell killing due to insufficient cell adhesion. Reduced ICAM-1 expression leads to the suboptimal immunologic synapse formation, which reduces CAR T cell killing against solid tumors

Text mining of the figure suggests these Homo sapiens genes: IFNG, JAK1, JAK2, ICAM1
